Reaction: Pavine + S-Adenosyl-L-methionine <-> S-Adenosyl-L-homocysteine + N-Methylpavine (SABIO-RK)

Thalictrum flavum: enzyme (EC 2.1.1.300).
  - Pavine + S-Adenosyl-L-methionine => S-Adenosyl-L-homocysteine + N-Methylpavine; rate law Allosteric feedback inhibition; recombinant; pH 7.5, 37 °C; concentration(S-Adenosyl-L-methionine) 8.2e-05 M, Km(Pavine) 4.7e-05 ± 3e-06 M, concentration(Pavine) 1e-06 to 0.0005 M, kcat 4.7e-05 ± 1.9e-06 s^-1, Vmax 1e-12 ± 4e-14 katal g^-1, Ki(Pavine) 0.000786 ± 8.3e-05 M, kcat/Km(Pavine) 1 M^-1 s^-1